Hnrnpu (MGI:MGI:1858195)
GO-CAM causal activity model. Organism: Mus musculus.

Annotated activities:
- Hnrnpu acts causally upstream of or within cardiac muscle cell development [PMID 26039991]
- Hnrnpu has protein binding; input Rara [PMID 18495661]